Reaction: H2O + L-Selenodjenkolate <-> Pyruvate + NH3 + Se-(Hydroselenomethyl)selenocysteine (SABIO-RK)

Bacillus sp.: dimethylpropiothetin dethiomethylase (EC 4.4.1.3). Source: Thermostable S-alkylcysteine alpha, beta-lyase from a thermophile: purification and properties (PMID 1368609).
  - H2O + L-Selenodjenkolate => Pyruvate + NH3 + Se-(Hydroselenomethyl)selenocysteine; cofactor Pyridoxal phosphate; pH 9.5, 50 °C; concentration(Pyridoxal phosphate) 1e-05 M, Vmax 0.03167 mol s^-1 g^-1, Km(L-Selenodjenkolate) 0.002 M, concentration(L-Selenodjenkolate) 0 to 0.04 M, Vmax/Km(L-Selenodjenkolate) 15.83 l g^-1 s^-1